Organism: Bos taurus
Type: enzyme
General function: Energy production and conversion

Associated metabolites:
Heme

Protein: Cytochrome b (gene cytb, UniProt Q6B4R1, BMDBP01531)